Pathway figure: Schematic diagram showing our current model for the role of PIP4K II in  PI-3,4,5-P3 regulation
Paper: The phosphatidylinositol (PI)-5-phosphate 4-kinase type II enzyme  controls insulin signaling by regulating PI-3,4,5-trisphosphate  degradation. Valerie Carricaburu, et al. Proc Natl Acad Sci U S A. 2003 Aug 19;100(17):9867-9872. PMC187868, F6
Automatic matches of the figure's words to Homo sapiens gene names (unchecked): AKT1, AKT2, AKT3, PI3, PIK3CA, PIK3CB, PIK3CD, PIK3CG, PIK3R3, PIK3R4, PIK3R5, PIK3R6, PIK3R1, PIK3R2, SERPINB5, SERPINA4, PIKFYVE

Caption: Schematic diagram showing our current model for the role of PIP4K II in PI-3,4,5-P3 regulation. PIP4K II expression in cells stimulates PI-3,4,5-P3 degradation. Our results are consistent with PIP4K II activating a PI-3,4,5-P3-specific 5-phosphatase. However, we have not eliminated the possibility that a PI-3,4,5-P3-specific 3-phosphatase is also activated by PIP4K II. The thick arrows indicate a pathway, and the thin arrows indicate a biochemical reaction.
